Organism: Cryptococcus deneoformans (strain JEC21 / ATCC MYA-565) (Cryptococcus neoformans var. neoformans serotype D)

Sub-pathway: S-methyl-5-thio-alpha-D-ribose 1-phosphate from S-methyl-5'-thioadenosine (phosphorylase route)
Step 1 of 1: S-methyl-5'-thioadenosine phosphorylase, gene CNA01530, UniProt Q5KPU2, EC 2.4.2.28
  S-methyl-5'-thioadenosine + phosphate => 5-(methylsulfanyl)-alpha-D-ribose 1-phosphate + adenine [RHEA:11852]
  Location: Cytoplasm. Nucleus
  Function: Catalyzes the phosphorolytic cleavage of S-methyl-5'-thioadenosine (MTA) to adenine and 5-methylthioribose1-phosphate. Involved in the breakdown of MTA, a major by-product of polyamine biosynthesis. Responsible for the first step in the methionine salvage pathway after MTA has been generated from S-adenosylmethionine. Has broad substrate specificity with 6-aminopurine nucleosides as preferred substrates.
  Evidence for the pathway: by sequence model

Sub-pathway: L-methionine from S-methyl-5-thio-alpha-D-ribose 1-phosphate
Step 1 of 6: Methylthioribose-1-phosphate isomerase, gene MRI1 (CNI02750), UniProt P0CN40, EC 5.3.1.23
  5-(methylsulfanyl)-alpha-D-ribose 1-phosphate = 5-(methylsulfanyl)-D-ribulose 1-phosphate [RHEA:19989]
  Location: Cytoplasm. Nucleus
  Evidence for the pathway: by sequence model
Step 2 of 6: Methylthioribulose-1-phosphate dehydratase, gene MDE1 (CNH02290), UniProt P0CM14, EC 4.2.1.109
  5-(methylsulfanyl)-D-ribulose 1-phosphate = 5-methylsulfanyl-2,3-dioxopentyl phosphate + H2O [RHEA:15549]
  Cofactors: Zn(2+)
  Location: Cytoplasm
  Function: Catalyzes the dehydration of methylthioribulose-1-phosphate (MTRu-1-P) into 2,3-diketo-5-methylthiopentyl-1-phosphate (DK-MTP-1-P).
  Evidence for the pathway: by sequence model
Step 5 of 6: Acireductone dioxygenase, gene ADI1 (CNH03570), UniProt Q5KD76, EC 1.13.11.54, 1.13.11.53
  1,2-dihydroxy-5-(methylsulfanyl)pent-1-en-3-one + O2 = 4-methylsulfanyl-2-oxobutanoate + formate + 2 H(+) [RHEA:24504]
  1,2-dihydroxy-5-(methylsulfanyl)pent-1-en-3-one + O2 = 3-(methylsulfanyl)propanoate + CO + formate + 2 H(+) [RHEA:14161]
  Cofactors: Fe(2+), Ni(2+)
  Location: Cytoplasm. Nucleus
  Evidence for the pathway: by sequence model

Pathway: L-methionine biosynthesis via salvage pathway (amino-acid biosynthesis) in Cryptococcus deneoformans (strain JEC21 / ATCC MYA-565) (Cryptococcus neoformans var. neoformans serotype D).
